Cyclobarbital
KEGG drug group DG00918

## Class
* Neuropsychiatric agent
* DG01837  Barbiturate sedative-hypnotics

## Members
* D07323  Cyclobarbital (INN)
* D07757  Cyclobarbital calcium (BAN)

## Comment
* ATC code: N05CA10
